Pathway: 1,4-dihydroxy-2-naphthoate biosynthesis
Organism: Haemophilus ducreyi (strain 35000HP / ATCC 700724)

Class: Quinol/quinone metabolism

Sub-pathway: 1,4-dihydroxy-2-naphthoate from chorismate
Step 2 of 7: 2-succinyl-5-enolpyruvyl-6-hydroxy-3-cyclohexene-1-carboxylate synthase, gene menD (HD_1853), UniProt Q7VKM9, EC 2.2.1.9
  isochorismate + 2-oxoglutarate + H(+) = 5-enolpyruvoyl-6-hydroxy-2-succinyl-cyclohex-3-ene-1-carboxylate + CO2 [RHEA:25593]
  Cofactors: Mg(2+), Mn(2+), thiamine diphosphate
  Function: Catalyzes the thiamine diphosphate-dependent decarboxylation of 2-oxoglutarate and the subsequent addition of the resulting succinic semialdehyde-thiamine pyrophosphate anion to isochorismate to yield 2-succinyl-5-enolpyruvyl-6-hydroxy-3-cyclohexene-1-carboxylate (SEPHCHC).
  Evidence for the pathway: by sequence model
